MNXR184939: 17alpha-hydroxyprogesterone deacetylase

Reaction: acetate + Flavin + 3beta-hydroxyandrost-5-en-17-one + H2O = Reduced flavin + 17alpha-hydroxypregnenolone + O2
Not balanced or not checked.
Compounds:
- acetate (MNXM26; chebi:30089), C2H3O2, charge -1, SMILES CC(=O)[O-]
- Flavin (MNXM729101; seedM:cpd11630), C12H9N4O2*, charge 0, SMILES [*]N1C2=CC(C)=C(C)C=C2N=C2C(=O)NC(=O)N=C21
- 3beta-hydroxyandrost-5-en-17-one (MNXM731293; chebi:28689), C19H28O2, charge 0, SMILES C[C@]12CC[C@H](O)CC1=CC[C@@H]1[C@@H]2CC[C@]2(C)C(=O)CC[C@@H]12
- H2O (WATER; mnx:WATER), H2O, charge 0, SMILES [H]O[H]
- Reduced flavin (MNXM728242; seedM:cpd21035), C12H11N4O2*, charge 0, SMILES [*]N1C2=CC(C)=C(C)C=C2NC2C(=O)NC(=O)N=C21
- 17alpha-hydroxypregnenolone (MNXM730460; chebi:28750), C21H32O3, charge 0, SMILES CC(=O)[C@@]1(O)CC[C@H]2[C@@H]3CC=C4C[C@@H](O)CC[C@]4(C)[C@H]3CC[C@@]21C
- O2 (MNXM735438; chebi:15379), O2, charge 0, SMILES O=O
EC numbers: 1.14.14.32 (17alpha-hydroxyprogesterone deacetylase)

The same reaction in each source database:
- ModelSEED rxn43053: O2 + 17alpha-Hydroxypregnenolone + Reduced flavin = H2O + Acetate + 2 H+ + DHA + Flavin
